# CDCA2
Organism: Homo sapiens
Identifier: Q69YH5
Protein name: Cell division cycle-associated protein 2

Regulation collected from pathway and interaction resources:
- AURKB (Aurora kinase B) inhibits CDCA2 [PhosphoSite, REACH, SIGNOR, iPTMnet; PMID 32938714, 29623276]
- CDK1 (Cyclin-dependent kinase 1) acts on CDCA2 [PhosphoSite, Sparser; PMID 31967936]
- AR (Androgen receptor) regulates transcription of CDCA2 [HTRIdb; PMID 20610535]
- E2F4 (Transcription factor E2F4) regulates transcription of CDCA2 [HTRIdb, PAZAR, ReMap, DoRothEA confidence B; PMID 17531812]
- FOS (Protein c-Fos) regulates transcription of CDCA2 [HOCOMOCO, PAZAR, DoRothEA confidence C; PMID 20139302]
- Phosphorylation at Thr412 by CDK1 [PhosphoSite]
- Phosphorylation at Ser542 by AURKB [SIGNOR; PMID 32938714]
- Phosphorylation at Ser893 by AURKB [PhosphoSite, REACH; PMID 29623276]
- Phosphorylation at Ser977 by AURKB [PhosphoSite, SIGNOR; PMID 32938714]
- Phosphorylation at Ser981 by AURKB [PhosphoSite, SIGNOR; PMID 32938714]

Intercellular roles and location: intracellular